EPRS1 (Homo sapiens): relations recorded in PhosphoSitePlus

EPRS1 has its phosphorylation controlled by AKT1 [PMID 19413330, 19647514, 21220307, 23071094, 27595231, 28178239 and 2 more]; AKT2 [PMID 19413330, 19647514, 21220307, 23071094, 27595231, 28178239 and 2 more]; CDK5 [PMID 16964243, 17287340, 17924679, 18220336, 18452278, 18491316 and 51 more]; CHEK1 [PMID 21406692, 21851590, 23312004, 25159151, 27251275]; RPS6KB1 [PMID 19413330, 19647514, 21220307, 23071094, 27595231, 28178239 and 2 more].